# TGOLN2
Organism: Homo sapiens
Protein name: Trans-Golgi network integral membrane protein 2

Receptors in cell-cell communication lists:
- BTN3A1 (Butyrophilin subfamily 3 member A1): listed by Cellinker (via LIANA), NicheNet v2